CAMK1G (calcium/calmodulin-dependent protein kinase IG)
Signalling relations curated in SPIKE. Organism: Homo sapiens.

- Member of: CAMK1/F (family)